# linolenate 9R-lipoxygenase
EC 1.13.11.61
Class: Oxidoreductases > Acting on single donors with incorporation of molecular oxygen (oxygenases) > With incorporation of two atoms of oxygen
Systematic name: alpha-linolenate:oxygen (9R)-oxidoreductase
Also called: NspLOX; (9R)-LOX; linoleate 9R-dioxygenase

Reaction:
alpha-linolenate + O2 = (9R,10E,12Z,15Z)-9-hydroperoxyoctadeca-10,12,15-trienoate

Reactions in KEGG:
(9Z,12Z,15Z)-Octadecatrienoic acid + Oxygen <=> (9R,10E,12Z,15Z)-9-Hydroperoxyoctadeca-10,12,15-trienoate (R09810)

Substrates:
alpha-linolenate; O2

Products:
(9R,10E,12Z,15Z)-9-hydroperoxyoctadeca-10,12,15-trienoate

Comment:
In cyanobacteria the enzyme is involved in oxylipin biosynthesis. The enzyme also converts linoleate to (9R,10E,12Z)-9-hydroperoxyoctadeca-10,12-dienoate.

Orthologs:
linolenate 9R-lipoxygenase (nspLOX, K18031)

History:
EC 1.13.11.61 created 2011

References:
Jerneren F et al. Linoleate 9R-dioxygenase and allene oxide synthase activities of Aspergillus terreus. Arch Biochem Biophys 495:67-73 (2010) PMID:20043865
Andreou AZ et al. Properties of a mini 9R-lipoxygenase from Nostoc sp. PCC 7120 and its mutant forms. Phytochemistry 69:1832-7 (2008) PMID:18439634
Lang I et al. A lipoxygenase with linoleate diol synthase activity from Nostoc sp. PCC 7120. Biochem J 410:347-57 (2008) PMID:18031288
